Reaction catalysed:
- Na(+)(in) + diphosphate + H2O = Na(+)(out) + 2 phosphate + H(+)
Rhea reactions: Na(+)(in) + diphosphate + H2O = Na(+)(out) + 2 phosphate + H(+) (RHEA:57884)
Cofactors recorded on its proteins: Mg(2+) (12)

Swiss-Prot proteins (12 in 12 organisms):
- Agrobacterium tumefaciens: hppA (Q8VPZ0)
- Bacteroides thetaiotaomicron (strain ATCC 29148 / DSM 2079 / JCM 5827 / CCUG 10774 / NCTC 10582 / VPI-5482 / E50): hppA (Q8A294)
- Clostridium tetani (strain Massachusetts / E88): hppA (Q898Q9)
- Fusobacterium nucleatum subsp. nucleatum (strain ATCC 25586 / DSM 15643 / BCRC 10681 / CIP 101130 / JCM 8532 / KCTC 2640 / LMG 13131 / VPI 4355): hppA (Q8RHJ2)
- Heliobacterium chlorum: hppA (Q8VNJ8)
- Leptospira interrogans serogroup Icterohaemorrhagiae serovar Lai (strain 56601): hppA (Q8F641)
- Leptospira interrogans serogroup Icterohaemorrhagiae serovar copenhageni (strain Fiocruz L1-130): hppA (Q72Q29)
- Methanosarcina acetivorans (strain ATCC 35395 / DSM 2834 / JCM 12185 / C2A): hppA1 (Q8TJA9)
- Methanosarcina mazei (strain ATCC BAA-159 / DSM 3647 / Goe1 / Go1 / JCM 11833 / OCM 88) (Methanosarcina frisia): hppA1 (Q8PYZ8)
- Moorella thermoacetica (strain ATCC 39073 / JCM 9320): hppA1 (Q2RIS7)
- Myxococcus xanthus: hppA (Q93NB7)
- Thermotoga maritima (strain ATCC 43589 / DSM 3109 / JCM 10099 / NBRC 100826 / MSB8): hppA (Q9S5X0)

This is EC 7.2.3.1, Na(+)-exporting diphosphatase.
Other names: Na(+)-translocating membrane pyrophosphatase; sodium-translocating pyrophosphatase
Class: Translocases (EC 7.-.-.-) > Catalysing the translocation of inorganic cations (EC 7.2.-.-) > Linked to the hydrolysis of diphosphate (EC 7.2.3.-)
Comments:
- Requires Na(+) and K(+).
- This enzyme, found in some bacteria and archaea, couples the energy from diphosphate hydrolysis to active sodium translocation across the membrane.
- The enzyme is electrogenic, as the Na(+) transport results in generation of a positive potential in the inner side of the membrane.
- Formerly EC 7.1.3.2.
